Hedgehog signaling in spinal cord oligodendrocyte maintenance enabled by boc Drer
Organism: Danio rerio
Type: Gene Ontology causal activity model
Gene products: boc

Activities:
1. activity of boc [PMID 34057474]
   part of: smoothened signaling pathway involved in ventral spinal cord patterning [PMID 34057474]

2. activity of boc [PMID 34057474]
   is causally upstream of or within smoothened signaling pathway involved in ventral spinal cord patterning [PMID 34057474]